RUFY1 mediates early endosome to Golgi transport. (Human)
Organism: Homo sapiens
Type: Gene Ontology causal activity model

Steps, upstream to downstream:
1. GTPase activity, enabled by ARL8B [direct assay: PMID 16537643]
   input: RUFY1 [PMID 36282215]
   occurs in: early endosome membrane [PMID 36282215]
   part of: protein localization to early endosome (part of early endosome to Golgi transport) [PMID 36282215]
   directly positively regulates (+) step 2 (RUFY1 protein-macromolecule adaptor activity) [direct assay: PMID 16537643]

2. protein-macromolecule adaptor activity, enabled by RUFY1 [direct assay: PMID 20534812]
   input: RAB14 [PMID 20534812]; RAB4B [PMID 20534812]
   occurs in: early endosome membrane [PMID 20534812]
   part of: endosomal vesicle fusion (part of early endosome to Golgi transport) [PMID 20534812]
   directly positively regulates (+) step 4 (RAB4B GTPase activity) [direct assay: PMID 20534812]; step 3 (RAB14 GTPase activity) [direct assay: PMID 20534812]

3. GTPase activity, enabled by RAB14 [direct assay: PMID 20534812]
   occurs in: early endosome membrane [PMID 20534812]
   part of: endosomal vesicle fusion (part of early endosome to Golgi transport) [PMID 20534812]

4. GTPase activity, enabled by RAB4B [direct assay: PMID 20534812]
   occurs in: early endosome membrane [PMID 20534812]
   part of: endosomal vesicle fusion (part of early endosome to Golgi transport) [PMID 20534812]

Gene products: ARL8B, RAB14, RAB4B, RUFY1